Left side:
- 3alpha-hydroxyetiocholan-17-one 3-O-(beta-D-glucuronate) [etiocholan-3α-ol-17-one 3-O-(β-D-glucuronide)(1−)] (inside): CHEBI:178197; formula C25H37O8, charge -1; SMILES C[C@]12CC[C@@H](O[C@@H]3O[C@H](C(=O)[O-])[C@@H](O)[C@H](O)[C@H]3O)C[C@H]1CC[C@@H]1[C@@H]2CC[C@]2(C)C(=O)CC[C@@H]12
- ATP [ATP(4−)]: CHEBI:30616; formula C10H12N5O13P3, charge -4; SMILES Nc1ncnc2c1ncn2[C@@H]1O[C@H](COP(=O)([O-])OP(=O)([O-])OP(=O)([O-])[O-])[C@@H](O)[C@H]1O
- H2O [water]: CHEBI:15377; formula H2O, charge 0; SMILES O
Right side:
- 3alpha-hydroxyetiocholan-17-one 3-O-(beta-D-glucuronate) [etiocholan-3α-ol-17-one 3-O-(β-D-glucuronide)(1−)] (outside): CHEBI:178197; formula C25H37O8, charge -1; SMILES C[C@]12CC[C@@H](O[C@@H]3O[C@H](C(=O)[O-])[C@@H](O)[C@H](O)[C@H]3O)C[C@H]1CC[C@@H]1[C@@H]2CC[C@]2(C)C(=O)CC[C@@H]12
- ADP [ADP(3−)]: CHEBI:456216; formula C10H12N5O10P2, charge -3; SMILES Nc1ncnc2c1ncn2[C@@H]1O[C@H](COP(=O)([O-])OP(=O)([O-])[O-])[C@@H](O)[C@H]1O
- phosphate [hydrogenphosphate]: CHEBI:43474; formula HO4P, charge -2; SMILES O=P([O-])([O-])O
- H(+) [hydron]: CHEBI:15378; formula H, charge 1; SMILES [H+]
Reaction SMILES (left to right): [H][C@]12CC[C@]3([H])[C@]([H])(CC[C@]4(C)C(=O)CC[C@@]34[H])[C@@]1(C)CC[C@@H](O[C@@H]1O[C@H](C(=O)[O-])[C@@H](O)[C@H](O)[C@H]1O)C2.NC1=NC=NC2=C1N=CN2[C@@H]1O[C@H](COP(=O)([O-])OP(=O)([O-])OP(=O)([O-])[O-])[C@@H](O)[C@H]1O.[H]O[H]>>[H][C@]12CC[C@]3([H])[C@]([H])(CC[C@]4(C)C(=O)CC[C@@]34[H])[C@@]1(C)CC[C@@H](O[C@@H]1O[C@H](C(=O)[O-])[C@@H](O)[C@H](O)[C@H]1O)C2.NC1=NC=NC2=C1N=CN2[C@@H]1O[C@H](COP(=O)([O-])OP(=O)([O-])[O-])[C@@H](O)[C@H]1O.O=P([O-])([O-])O.[H+]
Status: approved, transport across a membrane, chemically balanced.

Enzymes curated in Swiss-Prot (12 proteins, 5 organisms):
- Homo sapiens (Human): ABCC3, ATP-binding cassette sub-family C member 3 (O15438; physiological direction left-to-right; experimental; PMID:30959153, PMID:31704245); ABCB1, ATP-dependent translocase ABCB1 (P08183; physiological direction left-to-right; experimental; PMID:30959153); ABCC2, ATP-binding cassette sub-family C member 2 (Q92887; physiological direction left-to-right; experimental; PMID:30959153, PMID:31704245)
- Cricetulus griseus (Chinese hamster) (Cricetulus barabensis griseus): ABCB1, ATP-dependent translocase ABCB1 (P21448; physiological direction left-to-right; by similarity)
- Mus musculus (Mouse): Abcc3, ATP-binding cassette sub-family C member 3 (B2RX12; physiological direction left-to-right; by similarity); Abcb1b, ATP-dependent translocase ABCB1 (P06795; physiological direction left-to-right; by similarity); Abcb1a, ATP-dependent translocase ABCB1 (P21447; physiological direction left-to-right; by similarity); Abcc2, ATP-binding cassette sub-family C member 2 (Q8VI47; physiological direction left-to-right; by similarity)
- Oryctolagus cuniculus (Rabbit): ABCC2, ATP-binding cassette sub-family C member 2 (Q28689; physiological direction left-to-right; by similarity)
- Rattus norvegicus (Rat): Abcc3, ATP-binding cassette sub-family C member 3 (O88563; physiological direction left-to-right; by similarity); Abcb1, ATP-dependent translocase ABCB1 (P43245; physiological direction left-to-right; by similarity); Abcc2, ATP-binding cassette sub-family C member 2 (Q63120; physiological direction left-to-right; by similarity)

Literature: PMID:31704245, PMID:30959153

These participants make up RHEA:86843: 3alpha-hydroxyetiocholan-17-one 3-O-(beta-D-glucuronate)(in) + ATP + H2O = 3alpha-hydroxyetiocholan-17-one 3-O-(beta-D-glucuronate)(out) + ADP + phosphate + H(+)
Specific form of: a beta-D-glucuronoside(in) + ATP + H2O = a beta-D-glucuronoside(out) + ADP + phosphate + H(+) (RHEA:86935)
